Complex: FACT complex hmg-4 variant
Organism: Caenorhabditis elegans
Complex Portal accession: CPX-3891
Also called: spt-16-hmg-4 complex

FACT is an H2A-H2B histone chaperon complex that helps reorganize nucleosomes in an ATP-independent fashion. It is involved in various processes related to chromatin dynamics: DNA replication, DNA damage and repair, transcription initiation and elongation. Binds histone H2A-H2B dimers and possibly small amounts of H3H4. Facilitates RNAPol II driven transcription through chromatin by destabilizing nucleosomal structure so that one of the H2A-H2B dimers is removed upon RNA Pol II passage. Subsequently brings back the histones and thereby maintains nucleosome integrity after RNA Pol II passage. Involved in cell cycle progression and chromosomal segregation in embryos. Plays a role in the development of the anterior pharynx. The FACT complex may also include hmg-3 (O01683) instead of hmg-4 (P41848) in the FACT complex hmg-3 variant (CPX-3890). There may be some redundancy between the roles of hmg-3 and hmg-4, However, hmg-4 is expressed in both somatic tissues and the germline.

Gene Ontology: nematode pharynx development (GO:0160094); FACT complex (GO:0035101); histone binding (GO:0042393); nucleosome assembly (GO:0006334); nucleosome disassembly (GO:0006337); DNA binding (GO:0003677); nucleus (GO:0005634); positive regulation of cell cycle (GO:0045787)

Components:
hmg-4 (FACT complex subunit SSRP1-A, UniProt P41848)
spt-16 (FACT complex subunit spt-16, UniProt Q9N5R9)

Evidence: biological system reconstruction evidence based on inference from background scientific knowledge used in manual assertion (ECO:0005547)
References: PMID 30336114